Pathway: phosphatidylethanolamine biosynthesis
Organism: Koribacter versatilis (strain Ellin345)

Class: Phospholipid metabolism

Sub-pathway: phosphatidylethanolamine from CDP-diacylglycerol
Step 2 of 2: Phosphatidylserine decarboxylase proenzyme, gene psd (Acid345_2360), UniProt Q1IP39, EC 4.1.1.65
  a 1,2-diacyl-sn-glycero-3-phospho-L-serine + H(+) = a 1,2-diacyl-sn-glycero-3-phosphoethanolamine + CO2 [RHEA:20828]
  Cofactors: pyruvate
  Location: Cell membrane; Peripheral membrane protein
  Function: Catalyzes the formation of phosphatidylethanolamine (PtdEtn) from phosphatidylserine (PtdSer).
  Evidence for the pathway: by sequence model
